BRO1 (SGD:S000006005)
Organism: Saccharomyces cerevisiae S288C
Type: Gene Ontology causal activity model

Annotated activities:
- BRO1 has deubiquitinase activator activity; input DOA4 [PMID 17446860]
- BRO1 acts in mitochondria-associated ubiquitin-dependent protein catabolic process (input TOM70) [PMID 21070972]
- BRO1 acts in mitochondria-associated ubiquitin-dependent protein catabolic process (input MDM34) [PMID 21070972]
- BRO1 acts in ubiquitin-dependent protein catabolic process [PMID 12062418]
- BRO1 acts in vacuolar transport [PMID 12668726]
- BRO1 acts in positive regulation of protein deubiquitination (input DOA4) [PMID 17446860]
- BRO1 acts in intralumenal vesicle formation [PMID 23444383]
- BRO1 acts in protein transport to vacuole involved in ubiquitin-dependent protein catabolic process via the multivesicular body sorting pathway [PMID 14523026]
- BRO1 acts in protein deubiquitination [PMID 15326198]
- BRO1 acts in ATP export [PMID 26585826]
- BRO1 acts in mitochondria-associated ubiquitin-dependent protein catabolic process (input MSP1) [PMID 21070972]
- BRO1 acts in protein localization to endosome (input DOA4) [PMID 15326198]
Other statements:
- BRO1 (active in extracellular vesicle (existence starts and ends during response to heat)) [PMID 38711329]
- BRO1 (located in cytoplasm) [PMID 12668726]
- BRO1 (located in cytosol) [PMID 26928762]
- BRO1 (located in endosome) [PMID 15935782]